# VX-702
Type: synthetic organic

Targets:
1. mitogen-activated protein kinase 11 [MAPK11] (inhibitor, inhibition; pKd 7.8; human; PMID 19950901)
2. mitogen-activated protein kinase 14 [MAPK14] (inhibitor, inhibition; pKd 8.4; human; PMID 19950901)